Pzp2 (MGI:MGI:87854)
GO-CAM causal activity model. Organism: Mus musculus.

Annotated activities:
- Pzp2 has endopeptidase inhibitor activity [direct assay: PMID 5559967]
- Pzp2 acts causally upstream of or within embryo implantation [genetic interaction: PMID 14580373]
Other statements:
- Pzp2 (located in extracellular region) [author statement supported by traceable reference: PMID 5559967]